# PI3K
Type: complex
Organism: Homo sapiens
Identifier: SIGNOR-C156
Members: PIK3R1, PIK3CA

Curated causal relations that act on it:
- FLT3 (Receptor-type tyrosine-protein kinase FLT3) up-regulates the activity of PI3K (complex) (indirect).
  Evidence (PMID 23246379; Mus musculus, BA/F3 cell): Grb10 transduces signal from FLT3 by direct interaction with p85 and Ba/F3-FLT3-ITD cells expressing Grb10 exhibits higher STAT5 activation. These results suggest that Grb10 binds to both normal and oncogenic FLT3 and induces PI3K-Akt and STAT5 signaling pathways resulting in an enhanced proliferation, survival and colony formation of hematopoietic cells.
- GNB/GNG (complex: GNG2, GNB1) up-regulates PI3K (complex).
  Evidence (PMID 23994464): Similar to PLCβ activation, PI3K-activation by neutrophil GPCRs also occurs primarily through Gβγ subunits, through the unique PI3Kγ isoform which is directly activated by Gβγ dimers
- KIT (Mast/stem cell growth factor receptor Kit) up-regulates the activity of PI3K (complex).
  Evidence (PMID 7509796; Chlorocebus aethiops, COS-1 cell): Tyrosine residue 719 of the c-kit receptor is essential for binding of the P85 subunit of phosphatidylinositol (PI) 3-kinase and for c-kit-associated PI 3-kinase activity in COS-1 cells
- LMP1 (Latent membrane protein 1, Human herpesvirus 4 strain B95-8) up-regulates the activity of PI3K (complex) (indirect).
  Evidence (PMID 26428373; Homo sapiens): Activation of the PI3-K/AKT pathway was first linked to LMP1 in the year 2003. Although it is still unclear whether this interaction is direct, expression of LMP1 CTAR1 caused (i) an enrichment of the PI3-K substrate phosphatidylinositol-3,4,5-trisphosphate (PIP3) in the plasma membrane and (ii) the phosphorylation and activation of AKT kinase, also known as protein kinase B, at serine 473.
- TNF (Tumor necrosis factor) up-regulates the activity of PI3K (complex) (indirect).
  Evidence (PMID 10485710; Mus musculus): Tnf activates phosphatidylinositol-3-oh kinase (pi(3)k).
- A6/b4 integrin (complex: ITGB4, ITGA6) up-regulates the activity of PI3K (complex) by binding.
  Evidence (PMID 9428518; Homo sapiens): Stable expression of alpha6beta4 increased carcinoma invasion in a pi3k-dependent manner, and transient expression of a constitutively active pi3k increased invasion in the absence of alpha6beta4. Ligation of alpha6beta4 stimulated significantly more pi3k activity than ligation of beta1 integrins, establishing specificity among integrins for pi3k activation.
- CD19 (B-lymphocyte antigen CD19) up-regulates the activity of PI3K (complex) by binding.
  Evidence (PMID 25673924; Mus musculus, B-lymphocyte): CD19 has an extracellular region containing two C2-type Ig-like domains and a cytoplasmic region of ~240 amino acids with 9 conserved tyrosine residues24. Lyn, a Src-family protein tyrosine kinase member, is the dominant kinase that phosphorylates CD19 upon stimulation. Once tyrosyl-phosphorylated, CD19 serves as a membrane-bound adaptor protein for Src homology 2-containing signaling molecules such as Lyn, Vav, and phosphatidylinositol 3-kinase, which further mediate downstream activation cascades.
  Evidence (PMID 10201980; Mus musculus, myeloma cell line): Phosphorylation of CD19 Y484 and Y515, and linked activation of phosphatidylinositol 3-kinase, are required for B cell antigen receptor-mediated activation of Bruton's tyrosine kinase.
- CSF2RA/CSF2RB (complex: CSF2RA, CSF2RB) up-regulates the activity of PI3K (complex) by binding.
  Evidence (PMID 19436055; Homo sapiens): As a consequence of Jak2 activation and tyrosine phosphorylation of the cytoplasmic tail of βc, Src homology 2 and phosphotyrosine binding domain proteins are recruited to the active receptor and initiate the major tyrosine phosphorylation-dependent signaling pathways, including the Jak/signal transducer and activator of transcription, Ras/mitogen-activated protein kinase, and phosphatidylinositol 3 (PI-3) kinase pathways
- EGFR (Epidermal growth factor receptor) up-regulates PI3K (complex) by binding.
  Evidence (PMID 14967450; Homo sapiens): The egf-r coimmunoprecipitated with p85 alpha
  Evidence (PMID 26918608; Homo sapiens, MCF-7 cell, breast cancer cell): P85alpha promotes nucleolin transcription and subsequently enhances EGFR mRNA stability and EGF-induced malignant cellular transformation.
- ERBB3 (Receptor tyrosine-protein kinase erbB-3) up-regulates PI3K (complex) by binding.
  Evidence (PMID 16729043; Homo sapiens): Pi3k is the sole binding partner to six tyrosines of erbb3 and one in erbb4.
- ERBB4 (Receptor tyrosine-protein kinase erbB-4) up-regulates PI3K (complex) by binding.
  Evidence (PMID 16729043; Homo sapiens): Pi3k is the sole binding partner to six tyrosines of erbb3 and one in erbb4.
- ESR1 (Estrogen receptor) up-regulates PI3K (complex) by binding.
  Evidence (PMID 16169518; Homo sapiens): Recently, it has been known that er activates phosphatidylinositol-3-oh kinase (pi3k) through binding with the p85 regulatory subunit of pi3k.
- ErbB receptor family (protein family: EGFR, ERBB2, ERBB3, ERBB4) up-regulates the activity of PI3K (complex) by binding.
  Evidence (PMID 17306385; Homo sapiens): Another phospholipid modifying signaling pathway activated by RTKs is the PI3K pathway. This heterodimeric enzyme comprises two subunits, the p85 regulatory subunit harboring two SH2 domains, and the p110 catalytic subunit. PI3K activation may be achieved by binding of its p85 regulatory subunit to an activated receptor. Alternatively, RTK signaling may activate the small G protein Ras, which in turn recruits PI3K to the plasma membrane and induces a stimulatory conformational change in the lipid kinase
- GAB1 (GRB2-associated-binding protein 1) up-regulates PI3K (complex) by binding.
  Evidence (PMID 11043767; Homo sapiens): We have shown that gab1 colocalizes pi3k with sh2 domain-containing inositol phosphatase (ship) and shp2, two enzymes that regulate pi3k-dependent signaling. The src homology 2 (sh2) domain of the phosphatidylinositol 3-kinase (pi3k) regulatory subunit binds gab1 in a phosphorylation-independent manner. Moreover, the regulatory subunit of pi3k can mediate the association of gab1 and receptor protein-tyrosine kinases including the insulin, egf, and ngf receptors, all of which phosphorylate gab1.
- GAB2 (GRB2-associated-binding protein 2) up-regulates PI3K (complex) by binding.
  Evidence (PMID 24737791; Homo sapiens): The signaling mechanism utilizes an adaptor protein, shc, which binds to a phosphotyrosine residue on the il-2/15r?, Resulting in activation of grb2 and onto akt via the shc-grb2-gab2-pi3k-akt signaling pathway to increase cell proliferation and/or survival
- GNAS (Guanine nucleotide-binding protein G(s) subunit alpha isoforms short) up-regulates PI3K (complex) by binding.
  Evidence (PMID 22179044; Homo sapiens, muscle, skeletal muscle, myotube): Notably, the fzd7 receptor complex was associated with g_?(s) and pi(3)k and these components were required for wnt7a to activate the akt/mtor growth pathway in myotubes. These data led us to hypothesize that g_?s Mediates the activation of pi3kinase following wnt7a binding to fzd7.
- GNB1 (Guanine nucleotide-binding protein G(I)/G(S)/G(T) subunit beta-1) up-regulates PI3K (complex) by binding.
  Evidence (PMID 16537363; Homo sapiens, neuron): Gbetagamma subunits released from gi can activate pi3k (phosphoinositide 3-kinase), and can be therefore implicated in smo-dependent activation of akt
- GNB3 (Guanine nucleotide-binding protein G(I)/G(S)/G(T) subunit beta-3) up-regulates PI3K (complex) by binding.
  Evidence (PMID 14668344; Homo sapiens): Expression of the g__ sequestrant, _-transducin, inhibits both ras activation and membrane translocation of _-arrestin1, suggesting that g__ dimers from g_i2 and g_q activate different effectors to coordinately regulate the pi 3-kinase/akt pathway. , these data indicate that _-thrombin stimulates rapid pi 3-kinase activity and akt phosphorylation by the g__ dimers released from a ptx-sensitive g protein.
- GNG12 (Guanine nucleotide-binding protein G(I)/G(S)/G(O) subunit gamma-12) up-regulates PI3K (complex) by binding.
  Evidence (PMID 16293724; Homo sapiens, colonic cancer cell): We show that pge2 stimulates colon cancer cell growth through its heterotrimeric guanine nucleotide-binding protein (g protein)coupled receptor, ep2, by a signaling route that involves the activation of phosphoinositide 3-kinase and the protein kinase akt by free g protein bg subunits and the direct association of the g protein as subunit with the regulator of g protein signaling (rgs) domain of axin.
- GNG2 (Guanine nucleotide-binding protein G(I)/G(S)/G(O) subunit gamma-2) up-regulates PI3K (complex) by binding.
  Evidence (PMID 16537363; Homo sapiens, neuron): Gbetagamma subunits released from gi can activate pi3k (phosphoinositide 3-kinase), and can be therefore implicated in smo-dependent activation of akt.
  Evidence (PMID 17419683; Homo sapiens): Gbetagamma subunits released from gi can activate pi3k (phosphoinositide 3-kinase), and can be therefore implicated in smo-dependent activation of akt.
- GNG3 (Guanine nucleotide-binding protein G(I)/G(S)/G(O) subunit gamma-3) up-regulates PI3K (complex) by binding.
  Evidence (PMID 16537363; Homo sapiens): Gbetagamma subunits released from gi can activate pi3k (phosphoinositide 3-kinase), and can be therefore implicated in smo-dependent activation of akt
  Evidence (PMID 17419683; Homo sapiens): Gbetagamma subunits released from gi can activate pi3k (phosphoinositide 3-kinase), and can be therefore implicated in smo-dependent activation of akt
- GNGT1 (Guanine nucleotide-binding protein G(T) subunit gamma-T1) up-regulates PI3K (complex) by binding.
  Evidence (PMID 17419683; Homo sapiens): Gbetagamma subunits released from gi can activate pi3k (phosphoinositide 3-kinase), and can be therefore implicated in smo-dependent activation of akt
  Evidence (PMID 16537363; Homo sapiens, neuron): Gbetagamma subunits released from gi can activate pi3k (phosphoinositide 3-kinase), and can be therefore implicated in smo-dependent activation of akt
- GRB10 (Growth factor receptor-bound protein 10) up-regulates the activity of PI3K (complex) by binding.
  Evidence (PMID 23246379; Mus musculus, BA/F3 cell): Grb10 transduces signal from FLT3 by direct interaction with p85 and Ba/F3-FLT3-ITD cells expressing Grb10 exhibits higher STAT5 activation
- HECW2 (E3 ubiquitin-protein ligase HECW2) up-regulates the activity of PI3K (complex) by binding.
  Evidence (PMID 27119228; Homo sapiens, MCF-7 cell): NEDL2 acts as a scaffold protein to promote GDNF-stimulated Akt activation. biochemical analysis indicated that NEDL2 appears to act like a scaffold protein to recruit SHC, Grb2, PI3K (p110 and p85), PDK1 and Akt together to promote the signaling transduction. NEDL2 binds p85, p110 and Akt with different domains
- HRAS (GTPase HRas) up-regulates the activity of PI3K (complex) by binding.
  Evidence (PMID 8052307; Chlorocebus aethiops, COS cell): In vivo, dominant negative ras mutant n17 inhibits growth factor induced production of 3' phosphorylated phosphoinositides in pc12 cells, and transfection of ras, but not raf, into cos cells results in a large elevation in the level of these lipids. Grb2 binds and activates sos, which then activates ras, and this activates p110 independently of p85. it was also described that ras interacts with pi3k in a direct manner. lysine residue 227 is essential for the interaction of ras with pi3k
- IFNAR (complex: IFNAR1, IFNAR2) up-regulates the activity of PI3K (complex) by binding.
  Evidence (PMID 21631354; Homo sapiens): These results indicate that NF-κB activation by IFN via the PI3K pathway is distinct from the ISRE-driven mechanism in regulating gene expression. Activation of PI3K/AKT by IFN has also been described through the insulin receptor substrate 1 (Uddin and others 1997) and through the direct interaction of PI3K with IFNAR1, which also leads to induction of NF-κB activity
- IGF1R (Insulin-like growth factor 1 receptor) up-regulates PI3K (complex) by binding.
  Evidence (PMID 18595745; Homo sapiens): Igf-1 activated both the pi3k and the extracellular signal-regulated kinase [?] (erk [?]) Pathways as evidenced by phosphorylation of either akt or erk1 [?]/2 (respectively)
- IRS1 (Insulin receptor substrate 1) up-regulates the activity of PI3K (complex) by binding.
  Evidence (PMID 20966354; Homo sapiens): Irs proteins are capable of both regulating and activating pi3k, depending on the cell of origin.
  Evidence (PMID 21798082; Rattus norvegicus, skeletal muscle): Phosphorylated irs then acts as docking site to recruit and activate phosphatidylinositol-3-kinase (pi3k) which phosphorylates membrane phospholipids, generating phosphoinositide-3,4,5-triphosphate (pip3) from phosphoinositide-4,5-biphosphate (pip2).
- IRS2 (Insulin receptor substrate 2) up-regulates the activity of PI3K (complex) by binding.
  Evidence (PMID 24811175; Mus musculus, mammary gland tumor cell): Insulin receptor substrate 1 (IRS-1) and IRS-2 are cytoplasmic adaptor proteins that mediate the activation of signaling pathways in response to ligand stimulation of upstream cell surface receptors. Despite sharing a high level of homology and the ability to activate PI3K, only Irs-2 positively regulates aerobic glycolysis in mammary tumor cells.
- ITGB4 (Integrin beta-4) up-regulates PI3K (complex) by binding.
  Evidence (PMID 9428518; Homo sapiens): Stable expression of alpha6beta4 increased carcinoma invasion in a pi3k-dependent manner, and transient expression of a constitutively active pi3k increased invasion in the absence of alpha6beta4. Ligation of alpha6beta4 stimulated significantly more pi3k activity than ligation of beta1 integrins, establishing specificity among integrins for pi3k activation.
- KDR (Vascular endothelial growth factor receptor 2) up-regulates the activity of PI3K (complex) by binding.
  Evidence (PMID 11278468; Homo sapiens): These results demonstrate that activation of VEGFR-2 results in activation of PI3K and that activation of PI3K/S6kinase pathway, but not Ras/MAPK, is responsible for VEGFR-2-mediated cell growth.
- KIT (Mast/stem cell growth factor receptor Kit) up-regulates the activity of PI3K (complex) by binding.
  Evidence (PMID 18179858; Mus musculus, bone marrow): KIT mutations within the carboxy-terminal region of the cytoplasmic tyrosine kinase domain (TK2), such as KITD816V, stabilize the KIT activation loop conformation in its active form.Previous studies have demonstrated hyperactivation of p85α regulatory subunit of class IA phosphatidylinositol-3-kinase (PI3K) in cell lines expressing the activation loop mutant of KIT. Although p85α is hyperphosphorylated and constitutively bound to KITD814V in cell-line models.
- KRAS (GTPase KRas) up-regulates PI3K (complex) by binding.
  Evidence (PMID 21779497; Homo sapiens): Grb2 binds and activates sos, which then activates ras, and this activates p110 independently of p85./it was also described that ras interacts with pi3k in a direct manner./lysine residue 227 is essential for the interaction of ras with pi3k phosphatidylinositol 3-kinase (pi3k) is one of the main effector pathways of ras, regulating cell growth, cell cycle entry, cell survival, cytoskeleton reorganization, and metabolism.
- LAT (Linker for activation of T-cells family member 1) up-regulates the activity of PI3K (complex) by binding.
  Evidence (PMID 11368773; Homo sapiens): By substituting these tyrosine residues in LAT with phenylalanine and by utilizing phosphorylated peptides derived from these sites, we mapped the tyrosine residues in LAT required for the direct interaction and activation of Vav, p85/p110alpha and phospholipase Cgamma1 (PLCgamma1). Our results indicate that Tyr(226) and Tyr(191) are required for Vav binding, whereas Tyr(171) and Tyr(132) are necessary for association and activation of phosphoinositide 3-kinase activity and PLCgamma1 respectively.
- NRAS (GTPase NRas) up-regulates the activity of PI3K (complex) by binding.
  Evidence (PMID 21779497; Homo sapiens): Grb2 binds and activates sos, which then activates ras, and this activates p110 independently of p85./it was also described that ras interacts with pi3k in a direct manner./lysine residue 227 is essential for the interaction of ras with pi3k
- PIK3AP1 (Phosphoinositide 3-kinase adapter protein 1) up-regulates PI3K (complex) by binding.
  Evidence (PMID 22187458; Homo sapiens, macrophage): Bcap is constitutively phosphorylated and associated with the p85 subunit of pi3k in macrophages. Tlr signaling causes the phosphorylation of the small amount of bcap that is associated with membranes in the resting state or the translocation of phosphorylated bcap from the cytoplasm to the membrane. This accumulation of tyrosine-phosphorylated bcap at the membrane with its associated pi3k would then allow for the catalysis of ptd ins p2 to ptd ins p3 and downstream pi3k-dependent signals. Bcap is an essential activator of the pi3k pathway downstream of tlr signaling
- PIK3R3 (Phosphatidylinositol 3-kinase regulatory subunit gamma) up-regulates PI3K (complex) by binding.
  Evidence (PMID 9415396; Homo sapiens): The region between the src homology 2 (sh2) domains of p55pik bound to the nh2 terminus region of p110alpha
- PTK2 (Focal adhesion kinase 1) up-regulates PI3K (complex) by binding.
  Evidence (PMID 9416004; Homo sapiens): Pi3-kinase has also been shown to bind fak in a cell cell adhesion-dipendent manner at the major autophosphorylation site y397. This association could live to activation of pi3-kinase and its downstream effectors.
- RTKs (protein family: MUSK, EGFR, ERBB2, NTRK1, INSR, CSF1R, RET, IGF1R, MET, ROS1, PDGFRB, KIT, FGFR1, INSRR, PDGFRA, FLT1, EPHA1, FGFR2, ERBB3, FGFR4, FGFR3, EPHA2, EPHA3, EPHA8, EPHB2, LTK, AXL, RYK, TIE1, FLT4, KDR, FLT3, EPHB3, EPHA5, EPHB4, EPHB1, EPHA4, ROR1, ROR2, TEK, MST1R, TYRO3, DDR1, MERTK, PTK7, ERBB4, EPHA7, NTRK3, NTRK2, DDR2, AATK, LMTK2, EPHA6, ALK) up-regulates the activity of PI3K (complex) by binding.
  Evidence (PMID 17306385; Homo sapiens): Another phospholipid modifying signaling pathway activated by RTKs is the PI3K pathway. This heterodimeric enzyme comprises two subunits, the p85 regulatory subunit harboring two SH2 domains, and the p110 catalytic subunit. PI3K activation may be achieved by binding of its p85 regulatory subunit to an activated receptor. Alternatively, RTK signaling may activate the small G protein Ras, which in turn recruits PI3K to the plasma membrane and induces a stimulatory conformational change in the lipid kinase
- TEK (Angiopoietin-1 receptor) up-regulates the activity of PI3K (complex) by binding.
  Evidence (PMID 14665640; Chlorocebus aethiops, COS cell): Signal transduction pathways triggered by Tie2 have been extensively examined. Tyr-1101of Tie2 directly associates in a phosphotyrosine (pTyr)-dependent manner with the p85 regulatory subunit of phosphatidylinositol (PI) 3-kinase, which in turn activate PI 3-kinase, leading to cell motility and survival
- TGFB1 (Transforming growth factor beta-1 proprotein) up-regulates the activity of PI3K (complex) by binding.
  Evidence (PMID 19114990; Homo sapiens): While association of the TGF_RI receptor with p85 requires TGF-_ stimulation.
- TGFBR1 (TGF-beta receptor type-1) up-regulates PI3K (complex) by binding.
  Evidence (PMID 9435577; Homo sapiens, respiratory smooth muscle): These studies revealed that PI 3-kinase is associated in vivo with both TGF-_ receptor subtypes and that TGF-_1 stimulation enhances PI 3-kinase activity associated with type I TGF-_ receptor in hASM cells.
- TGFBR2 (TGF-beta receptor type-2) up-regulates PI3K (complex) by binding.
  Evidence (PMID 9435577; Homo sapiens, respiratory smooth muscle): These studies revealed that PI 3-kinase is associated in vivo with both TGF-_ receptor subtypes and that TGF-_1 stimulation enhances PI 3-kinase activity associated with type I TGF-_ receptor in hASM cells.
- TGFBR2 (TGF-beta receptor type-2) up-regulates the activity of PI3K (complex) by binding.
  Evidence (PMID 19114990; Homo sapiens): In immunoprecipitation esperiments, the TGF _ RII receptor was found to be constitutively associated with p85, the regulatory subunity of PI3K
- PPM1A (Protein phosphatase 1A) up-regulates the activity of PI3K (complex) by dephosphorylation at Ser608 (ENTEDQYsLVEDDED).
  Evidence (PMID 15016818; Mus musculus, NIH-3T3 cell): Protein phosphatase-2C alpha as a positive regulator of insulin sensitivity through direct activation of phosphatidylinositol 3-kinase in 3T3-L1 adipocytes PP2C_ dephosphorylates the p85 subunit of PI3K, and dephosphorylation of the p85 subunit of PI3K at Ser608 increases its activity
- IFNAR1 (Interferon alpha/beta receptor 1) up-regulates the activity of PI3K (complex) by phosphorylation.
  Evidence (PMID 21631354; Homo sapiens): These results indicate that NF-κB activation by IFN via the PI3K pathway is distinct from the ISRE-driven mechanism in regulating gene expression. Activation of PI3K/AKT by IFN has also been described through the insulin receptor substrate 1 (Uddin and others 1997) and through the direct interaction of PI3K with IFNAR1, which also leads to induction of NF-κB activity
- INSR (Insulin receptor) up-regulates the activity of PI3K (complex) by phosphorylation at Tyr607 (NENTEDQySLVEDDE), Tyr368 (STKMHGDyTLTLRKG), Tyr580 (LRKTRDQyLMWLTQK).
  Evidence (PMID 8385099; Chlorocebus aethiops, COS-7 cell): The alpha-type 85-kDa subunit of phosphatidylinositol 3-kinase is phosphorylated at tyrosines 368, 580, and 607 by the insulin receptor.
- KIT (Mast/stem cell growth factor receptor Kit) up-regulates the activity of PI3K (complex) by phosphorylation.
  Evidence (PMID 15526160; Homo sapiens, mast cell): Activation of PI3-kinase by c-Kit has been linked to mitogenesis, differentiation, survival, adhesion, secretion and actin cytoskeletal reorganization. In c-Kit, Y721 has been found to directly interact with PI3-kinase
- Amyloid_fibril_formation (phenotype) down-regulates PI3K (complex) (indirect).
  Evidence (PMID 26721223): Excessive accumulation of Aβ protein in the AD brain may lead to a decrease in the levels of phosphatidylinositol-3 kinase (PI3K) and the serine/threonine protein kinase B (Akt) activity.
- PTEN (Phosphatidylinositol 3,4,5-trisphosphate 3-phosphatase and dual-specificity protein phosphatase PTEN) down-regulates the activity of PI3K (complex) (indirect).
  Evidence (PMID 18794881; Homo sapiens, neuron): The pten tumour suppressor is a lipid and protein phosphatase that inhibits phosphoinositide 3-kinase (pi3k)-dependent by dephosphorylating phosphatidylinositol 3,4,5-trisphosphate (ptdinsp(3)).
- PIK3IP1 (Phosphoinositide-3-kinase-interacting protein 1) down-regulates the activity of PI3K (complex) by binding.
  Evidence (PMID 24316979; Homo sapiens): We demonstrate that CUX1 deficiency activates phosphoinositide 3-kinase (PI3K) signaling through direct transcriptional downregulation of the PI3K inhibitor PIK3IP1 (phosphoinositide-3-kinase interacting protein 1), leading to increased tumor growth and susceptibility to PI3K-AKT inhibition.
- PIK3R6 (Phosphoinositide 3-kinase regulatory subunit 6) down-regulates the activity of PI3K (complex) by binding.
  Evidence (PMID 25753393): P84 forms a negative regulatory complex with p110gamma to control PI3Kgamma signalling during cell migration Our findings suggest that p84 binding to p110γ may represent a novel negative feedback signal that terminates PI3Kγ activity.
- (2S)-N1-[5-(2-tert-butyl-4-thiazolyl)-4-methyl-2-thiazolyl]pyrrolidine-1,2-dicarboxamide (chemical) down-regulates PI3K (complex) by chemical inhibition.
  Evidence (Other; Homo sapiens; Selleck)
- 1-[4-[[2-(2-amino-5-pyrimidinyl)-7-methyl-4-(4-morpholinyl)-6-thieno[3,2-d]pyrimidinyl]methyl]-1-piperazinyl]-2-hydroxy-1-propanone (chemical) down-regulates PI3K (complex) by chemical inhibition.
  Evidence (Other; Homo sapiens; Selleck)
- BKM120 (chemical) down-regulates PI3K (complex) by chemical inhibition.
  Evidence (Other; Homo sapiens; Selleck)
- CH5132799 (chemical) down-regulates PI3K (complex) by chemical inhibition.
  Evidence (Other; Homo sapiens; Selleck)
- CUDC-907 (chemical) down-regulates PI3K (complex) by chemical inhibition.
  Evidence (Other; Homo sapiens; Selleck)
- D-106669 (chemical) down-regulates PI3K (complex) by chemical inhibition.
  Evidence (Other; Homo sapiens; Selleck)
- GSK1059615 (chemical) down-regulates PI3K (complex) by chemical inhibition.
  Evidence (Other; Homo sapiens; Selleck)
- GSK2126458 (chemical) down-regulates PI3K (complex) by chemical inhibition.
  Evidence (Other; Homo sapiens; Selleck)
- IC-87114 (chemical) down-regulates PI3K (complex) by chemical inhibition.
  Evidence (Other; Homo sapiens; Selleck)
- LY294002 (chemical) down-regulates PI3K (complex) by chemical inhibition.
  Evidence (PMID 10896679; Homo sapiens, myoblast, muscle, skeletal muscle): Here we show that inhibition of pi3-k activity by the pharmacological agent ly294002 affects early processes of myoblast differentiation including the transcriptional activation of myogenin.
- PI-103 (chemical) down-regulates PI3K (complex) by chemical inhibition.
  Evidence (Other; Homo sapiens; Selleck)
- PIK-75 Hydrochloride (chemical) down-regulates PI3K (complex) by chemical inhibition.
  Evidence (Other; Homo sapiens; Selleck)
- PIK-90 (chemical) down-regulates PI3K (complex) by chemical inhibition.
  Evidence (Other; Homo sapiens; Selleck)
- PKI-402 (chemical) down-regulates PI3K (complex) by chemical inhibition.
  Evidence (Other; Homo sapiens; Selleck)
- PKI-587 (chemical) down-regulates PI3K (complex) by chemical inhibition.
  Evidence (Other; Homo sapiens; Selleck)
- PP121 (chemical) down-regulates PI3K (complex) by chemical inhibition.
  Evidence (Other; Homo sapiens; Selleck)
- XL147 (chemical) down-regulates PI3K (complex) by chemical inhibition.
  Evidence (Other; Homo sapiens; Selleck)
- XL765 (chemical) down-regulates PI3K (complex) by chemical inhibition.
  Evidence (Other; Homo sapiens; Selleck)
- ZSTK-474 (chemical) down-regulates PI3K (complex) by chemical inhibition.
  Evidence (Other; Homo sapiens; Selleck)
- dactolisib (chemical) down-regulates PI3K (complex) by chemical inhibition.
  Evidence (PMID 21803746; Homo sapiens, melanoma cell; ATP-competitive inhibitor of PI3K and mTOR): The dual pi3k and mtorc1/2 inhibitor bez235 was highly specific
- pictrelisib (chemical) down-regulates PI3K (complex) by chemical inhibition.
  Evidence (PMID 21876152; Homo sapiens, breast): Currently, several pi3k inhibitors, including gdc0941 (genentech) and bez235 (novartis pharmaceuticals), have entered phase i clinical trials, and in addition, isoform-specific compounds are being developed
- wortmannin (chemical) down-regulates PI3K (complex) by chemical inhibition.
  Evidence (PMID 7503989; Homo sapiens, leukemia cell): Wortmannin inhibited the activity of partially purified pi3-kinase from calf thymus, as well as the pi3-kinase activity in anti-pi3-kinase p85 immunoprecipitates from rbl-2h3 cells, at a concentration as low as 1.0 nm and with ic50 values of 3.0 nm.
  Evidence (PMID 8162590; Homo sapiens): The microbial product wortmannin and some of its analogues have been shown to be potent inhibitors of phosphatidylinositol-3-kinase.
- PTPRJ (Receptor-type tyrosine-protein phosphatase eta) down-regulates PI3K (complex) by dephosphorylation.
  Evidence (PMID 18348712; Homo sapiens): As reduction of pi3k activity by cd148 or shp-1 [32] is not large (2540%), it is likely that these ptps may function as modulators of the pi3k pathway rather than suppressors.
- LCK (Tyrosine-protein kinase Lck) down-regulates the activity of PI3K (complex) by phosphorylation at Tyr688 (FAEPYNLySSLKELV).
  Evidence (PMID 9461588; Chlorocebus aethiops, COS cell): The regulatory p85 subunit of phosphatidylinositol 3-kinase is phosphorylated on tyrosine residues. We report that this phosphorylation event is readily catalyzed by the Abl and Lck protein-tyrosine kinases in vitro, by Bcr-Abl or a catalytically activated Lck-Y505F in co-transfected COS cells. we have mapped a major phosphorylation site to Tyr-688 in the C-terminal SH2 domain of p85. Tyrosine phosphorylation of p85 in vitro or in vivo was not associated with detectable change in the enzymatic activity of the phosphatidylinositol 3-kinase heterodimer, but correlated with a strong reduction in the binding of some, but not all, phosphoproteins to the SH2 domains of p85.
- CBL (E3 ubiquitin-protein ligase CBL) down-regulates PI3K (complex) by ubiquitination.
  Evidence (PMID 11526404; Homo sapiens, T-lymphocyte): Cbl-b, a ring-type e3 ubiquitin protein ligase, is implicated in setting the threshold of t lymphocyte activation. The p85 regulatory subunit of phosphatidylinositol 3 kinase (pi3k) was identified as a substrate for cbl-b. We have shown that cbl-b negatively regulated p85 in a proteolysis-independent manner.
- PIK3CA (Phosphatidylinositol 4,5-bisphosphate 3-kinase catalytic subunit alpha isoform) is a component of PI3K (complex).
  Evidence (PMID 19805105; Homo sapiens): Phosphoinositol 3- kinase alpha (PI3Kα) is a heterodimeric enzyme formed by a catalytic subunit (p110α, encoded by PIK3CA) and one of several regulatory subunits (a major one being p85α, encoded by PI3KR1).
- PIK3R1 (Phosphatidylinositol 3-kinase regulatory subunit alpha) is a component of PI3K (complex).
  Evidence (PMID 19805105; Homo sapiens): Phosphoinositol 3- kinase alpha (PI3Kα) is a heterodimeric enzyme formed by a catalytic subunit (p110α, encoded by PIK3CA) and one of several regulatory subunits (a major one being p85α, encoded by PI3KR1).